# 1-phosphatidylinositol 4,5-bisphosphate phosphodiesterase beta-1 (PLCB1, UniProt Q9NQ66)

Organism: Homo sapiens
Cofactors: Calcium
EC: 3.1.4.11

## Reactions catalysed
PIP2(16:0/20:3(8Z,11Z,14Z)) => Inositol 1,4,5-trisphosphate + DG(14:0/14:1(9Z)/0:0)

## Function
The production of the second messenger molecules diacylglycerol (DAG) and inositol 1,4,5-trisphosphate (IP3) is mediated by activated phosphatidylinositol-specific phospholipase C enzymes.